Alpha-ribazole biosynthesis in Photobacterium profundum (strain SS9)

Class: Nucleoside biosynthesis

Sub-pathway: alpha-ribazole from 5,6-dimethylbenzimidazole
Step 1 of 2: Nicotinate-nucleotide--dimethylbenzimidazole phosphoribosyltransferase, gene cobT (PBPRA1182), UniProt Q6LSY3, EC 2.4.2.21
  5,6-dimethylbenzimidazole + nicotinate beta-D-ribonucleotide = alpha-ribazole 5'-phosphate + nicotinate + H(+) [RHEA:11196]
  Function: Catalyzes the synthesis of alpha-ribazole-5'-phosphate from nicotinate mononucleotide (NAMN) and 5,6-dimethylbenzimidazole (DMB).
  Evidence for the pathway: by sequence model
